Reaction: NADH (MNXM10) + (2E)-Octadecenoyl-[acp] (MNXM728718) = Octadecanoyl-ACP (n-C18:0ACP) (MNXM3075) + NAD(+) (MNXM8)
Not balanced or not checked.
Compounds:
- NADH (MNXM10; chebi:57945), C21H27N7O14P2, charge -2, SMILES NC(=O)C1=CN([C@@H]2O[C@H](COP(=O)([O-])OP(=O)([O-])OC[C@H]3O[C@@H](N4C=NC5=C4N=CN=C5N)[C@H](O)[C@@H]3O)[C@@H](O)[C@H]2O)C=CC1
- (2E)-Octadecenoyl-[acp] (MNXM728718; chebi:80388), C18H33OS*, charge 0, SMILES [*]SC(=O)/C=C/CCCCCCCCCCCCCCC
- Octadecanoyl-ACP (n-C18:0ACP) (MNXM3075; biggM:ocdcaACP), C29H55N2O8PS*, charge -1, SMILES [*]OP(=O)([O-])OCC(C)(C)C(O)C(=O)NCCC(=O)NCCSC(=O)CCCCCCCCCCCCCCCCC
- NAD(+) (MNXM8; chebi:57540), C21H26N7O14P2, charge -1, SMILES NC(=O)C1=CC=C[N+]([C@@H]2O[C@H](COP(=O)([O-])OP(=O)([O-])OC[C@H]3O[C@@H](N4C=NC5=C4N=CN=C5N)[C@H](O)[C@@H]3O)[C@@H](O)[C@H]2O)=C1

The same reaction in each source database:
- BiGG: Nicotinamide adenine dinucleotide + Octadecanoyl-ACP (n-C18:0ACP) = H+ + Nicotinamide adenine dinucleotide - reduced + Trans-octadec-2-enoyl-[acyl-carrier protein]

Names: Enoyl-[acyl-carrier-protein] reductase (NADH) (n-C18:0); enoyl-[acyl-carrier-protein] reductase (NADH)
EC numbers: 1.3.1.9 (enoyl-[acyl-carrier-protein] reductase (NADH))
Source identifiers: BiGG EAR180x, BiGG EAR180x_1
MetaNetX MNXR97859
